KCNJ5-AS1
Organism: Homo sapiens
Identifier: Q8TAV5
Protein name: Uncharacterized protein KCNJ5-AS1

Regulation collected from pathway and interaction resources:
- AR (Androgen receptor) regulates transcription of KCNJ5-AS1 [HTRIdb; PMID 20610535]

Intercellular roles and location: ecm, intracellular, secreted